rubidium chloride
organism not stated, Comparative Toxicogenomics Database, MeSH C032710

Rubidium chloride affects the activity of protein:
- KCNJ1 (PMID 11687881)
